MNXR168516: reaction in the MetaNetX namespace

Reaction: a triacylglycerol (MNXM732992) + glycerol (MNXM89612) = a 1-acylglycerol (MNXM733609) + a 1,2-diacylglycerol (MNXM738568)
Not balanced or not checked.

The same reaction in each source database:
- Rhea 44436: a 1-acylglycerol + a 1,2-diacylglycerol = a triacylglycerol + glycerol
